Pathway: (R)-pantothenate biosynthesis
Organism: Shewanella loihica (strain ATCC BAA-1088 / PV-4)

Class: Cofactor biosynthesis

Sub-pathway: (R)-pantoate from 3-methyl-2-oxobutanoate
Step 1 of 2: 3-methyl-2-oxobutanoate hydroxymethyltransferase, gene panB (Shew_3133), UniProt A3QHQ1, EC 2.1.2.11
  (6R)-5,10-methylene-5,6,7,8-tetrahydrofolate + 3-methyl-2-oxobutanoate + H2O = 2-dehydropantoate + (6S)-5,6,7,8-tetrahydrofolate [RHEA:11824]
  Cofactors: Mg(2+)
  Location: Cytoplasm
  Function: Catalyzes the reversible reaction in which hydroxymethyl group from 5,10-methylenetetrahydrofolate is transferred onto alpha-ketoisovalerate to form ketopantoate.
  Evidence for the pathway: by sequence model

Sub-pathway: (R)-pantothenate from (R)-pantoate and beta-alanine
Step 1 of 1: Pantothenate synthetase, gene panC (Shew_3134), UniProt A3QHQ2, EC 6.3.2.1
  (R)-pantoate + beta-alanine + ATP = (R)-pantothenate + AMP + diphosphate + H(+) [RHEA:10912]
  Location: Cytoplasm
  Evidence for the pathway: by sequence model
